lbh (ZFIN:ZDB-GENE-040426-1613)
GO-CAM causal activity model. Organism: Danio rerio.

Annotated activities:
- lbh has no recorded molecular function [no data found: GO_REF:0000015]
- lbh acts causally upstream of or within neural crest cell migration [mutant phenotype: PMID 25234704]
- lbh acts causally upstream of or within embryonic viscerocranium morphogenesis [mutant phenotype: PMID 25234704]